IZUMO1-JUNO fertilization complex
Organism: Homo sapiens
Complex Portal accession: CPX-26389
Assembly: Heterodimer

Complex formation provides the first known physical link between egg (IZUMO1R/JUNO) and sperm (IZUMO1) as part of the fertilization process, initiating recognition and adhesion of the two gametes and possibly triggering their fusion.

Properties: A central beta-hairpin region of IZUMO1 located behind a putative ligand-binding pocket acts as the main platform for IZUMO1R binding.

Gene Ontology: fusion of sperm to egg plasma membrane involved in single fertilization (GO:0007342); protein binding involved in heterotypic cell-cell adhesion (GO:0086080)

Components:
1. IZUMO1R (Sperm-egg fusion protein Juno, UniProt A6ND01), 1 copy
2. IZUMO1 (Izumo sperm-egg fusion protein 1, UniProt Q8IYV9), 1 copy

PDB structures: 5F4E, 5JKC
Evidence: physical interaction evidence used in manual assertion (ECO:0000353); intact:EBI-16208540
References: PMID 27309818, PMID 27309808